Organism: Francisella tularensis subsp. tularensis (strain SCHU S4 / Schu 4)

Member: Bifunctional protein FolD, gene folD (FTT_0892), UniProt Q5NGF3, EC 1.5.1.5, 3.5.4.9
  (6R)-5,10-methylene-5,6,7,8-tetrahydrofolate + NADP(+) = (6R)-5,10-methenyltetrahydrofolate + NADPH [RHEA:22812]
  (6R)-5,10-methenyltetrahydrofolate + H2O = (6R)-10-formyltetrahydrofolate + H(+) [RHEA:23700]
  Function: Catalyzes the oxidation of 5,10-methylenetetrahydrofolate to 5,10-methenyltetrahydrofolate and then the hydrolysis of 5,10-methenyltetrahydrofolate to 10-formyltetrahydrofolate.
  Evidence for the pathway: by sequence model
Member: Serine hydroxymethyltransferase, gene glyA (FTT_1241), UniProt Q5NFJ3, EC 2.1.2.1
  (6R)-5,10-methylene-5,6,7,8-tetrahydrofolate + glycine + H2O = (6S)-5,6,7,8-tetrahydrofolate + L-serine [RHEA:15481]
  Cofactors: pyridoxal 5'-phosphate
  Location: Cytoplasm
  Function: Catalyzes the reversible interconversion of serine and glycine with tetrahydrofolate (THF) serving as the one-carbon carrier. This reaction serves as the major source of one-carbon groups required for the biosynthesis of purines, thymidylate, methionine, and other important biomolecules. Also exhibits THF-independent aldolase activity toward beta-hydroxyamino acids, producing glycine and aldehydes, via a retro-aldol mechanism.
  Evidence for the pathway: by sequence model

Pathway: tetrahydrofolate interconversion (one-carbon metabolism) in Francisella tularensis subsp. tularensis (strain SCHU S4 / Schu 4).
